Postulation of microbial inositol and phytate degradation pathway in the human gut
Metabolism of inositol derivatives by the gut microbiome. Henning Jessen, et al. Gut Microbes. 2025 Sep 29;17(1). PMC12482443, F1

Postulation of microbial inositol and phytate degradation pathway in the human gut. Dashed row: multiple steps. The gray box for the reaction steps found in particular bacterial species at the bottom left. Figure created with BioRender.com
